Curated chemical-gene interactions, Comparative Toxicogenomics Database
Organism: Danio rerio

Interactions in context:
- the compound binds to and results in decreased activity of KCNH2 protein (PMID 14678746)

Compound: Cisapride (MeSH D020117)
